# 2-Chloro-6-hydroxy-1,4-benzoquinone
KEGG compound C22290
Also called: 6-Chloro-2-hydroxy-1,4-benzoquinone

## Properties
- Formula: C6H3ClO3
- Exact mass: 157.9771
- Mol weight: 158.5392

## Reactions
- 2,6-Dichloro-p-benzoquinone + H2O <=> 2-Chloro-6-hydroxy-1,4-benzoquinone + Cl- (R13142, EC 1.14.14.173)
- 2,4,6-Trichlorophenol + FADH2 + Oxygen <=> 2-Chloro-6-hydroxy-1,4-benzoquinone + 2 Cl- + FAD (R13143, EC 1.14.14.173)
